Streptozocin (part 15 of 25)
Rattus norvegicus, Comparative Toxicogenomics Database, MeSH D013311

- Quercetin inhibits the reaction [[[Streptozocin co-treated with Dietary Fats] results in increased detection of oxidative stress] which results in decreased abundance of Glutathione], in Kidney (PMID 34922902)
- Quercetin inhibits the reaction [[[Streptozocin co-treated with Dietary Fats] results in increased detection of oxidative stress] which results in increased abundance of Thiobarbituric Acid Reactive Substances], in Kidney (PMID 34922902)
- Quercetin inhibits the reaction [[[Streptozocin co-treated with Niacinamide] affects detection of oxidative stress] which results in decreased abundance of Glutathione], in Liver (PMID 37566541)
- Quercetin inhibits the reaction [[[Streptozocin co-treated with Niacinamide] affects detection of oxidative stress] which results in increased abundance of Thiobarbituric Acid Reactive Substances], in Liver (PMID 37566541)
- [Streptozocin co-treated with Dietary Fats] results in increased detection of oxidative stress, in Kidney (PMID 34922902)
- [Streptozocin co-treated with Dietary Fats] results in increased detection of oxidative stress (PMID 32495657)
- [[Streptozocin co-treated with Dietary Fats] results in increased detection of oxidative stress] which results in decreased abundance of Glutathione, in Kidney (PMID 34922902)
- [[Streptozocin co-treated with Dietary Fats] results in increased detection of oxidative stress] which results in increased abundance of Thiobarbituric Acid Reactive Substances, in Kidney (PMID 34922902)
- [Streptozocin co-treated with Niacinamide] affects detection of oxidative stress, in Liver (PMID 37566541)
- [[Streptozocin co-treated with Niacinamide] affects detection of oxidative stress] which results in decreased abundance of Glutathione, in Liver (PMID 37566541)
- [[Streptozocin co-treated with Niacinamide] affects detection of oxidative stress] which results in increased abundance of Thiobarbituric Acid Reactive Substances, in Liver (PMID 37566541)
- Streptozocin results in increased detection of oxidative stress (PMID 24440807)
- Streptozocin results in increased detection of oxidative stress, in Liver (PMID 24740756)
- Streptozocin results in increased detection of oxidative stress, in Pancreas (PMID 25541178)
- Streptozocin results in increased detection of oxidative stress, in Pancreas, Cell Line (PMID 21799698)
- Streptozocin results in increased detection of oxidative stress, in Brain (PMID 25669659)
- Streptozocin results in increased detection of oxidative stress, in Kidney (PMID 38602238)
- Streptozocin results in increased detection of oxidative stress, in Testis (PMID 35187753, 38047382)
- Streptozocin results in increased detection of oxidative stress, in Myocardium (PMID 36650709)
- Streptozocin results in increased detection of oxidative stress, in Heart (PMID 32812462)
- [Streptozocin results in increased detection of oxidative stress] which results in decreased abundance of Glutathione, in Myocardium (PMID 36650709)
- [Streptozocin results in increased detection of oxidative stress] which results in decreased abundance of Glutathione, in Testis (PMID 38047382)
- [Streptozocin results in increased detection of oxidative stress] which results in increased abundance of 8-Hydroxy-2'-Deoxyguanosine, in Testis (PMID 35187753)
- [Streptozocin results in increased detection of oxidative stress] which results in increased abundance of Homocysteine, in Heart (PMID 32812462)
- [Streptozocin results in increased detection of oxidative stress] which results in increased abundance of Malondialdehyde, in Testis (PMID 35187753, 38047382)
- [Streptozocin results in increased detection of oxidative stress] which results in increased abundance of Malondialdehyde, in Myocardium (PMID 36650709)
- [Streptozocin results in increased detection of oxidative stress] which results in increased abundance of Malondialdehyde, in Brain (PMID 25669659)
- [Streptozocin results in increased detection of oxidative stress] which results in increased abundance of Malondialdehyde, in Kidney (PMID 38602238)
- [Streptozocin results in increased detection of oxidative stress] which results in increased abundance of Nitric Oxide, in Brain (PMID 25669659)
- [Streptozocin results in increased detection of oxidative stress] which results in increased abundance of Nitric Oxide, in Heart (PMID 32812462)
- [Streptozocin results in increased detection of oxidative stress] which results in increased abundance of Reactive Oxygen Species, in Heart (PMID 32812462)
- [Streptozocin results in increased detection of oxidative stress] which results in increased protein oxidation, in Heart (PMID 32812462)
- Thioctic Acid inhibits the reaction [[Streptozocin results in increased detection of oxidative stress] which results in increased abundance of Malondialdehyde], in Kidney (PMID 38602238)
- Flavonoids inhibits the reaction [Streptozocin results in decreased D-glutamyltransferase activity], in Testis (PMID 31696645)
- Streptozocin results in decreased D-glutamyltransferase activity, in Testis (PMID 31696645)
- Streptozocin results in increased D-glutamyltransferase activity, in Intestine, Small (PMID 31009641)
- Zinc inhibits the reaction [Streptozocin results in increased D-glutamyltransferase activity], in Intestine, Small (PMID 31009641)
- Eugenol inhibits the reaction [Streptozocin results in increased DNA catabolic process, endonucleolytic], in Testis (PMID 38047382)
- Streptozocin results in increased DNA catabolic process, endonucleolytic, in Testis (PMID 32233808, 38047382)
- [Zinc co-treated with Selenium] inhibits the reaction [Streptozocin results in increased DNA catabolic process, endonucleolytic], in Testis (PMID 32233808)
- 4-(4-(3-adamantan-1-ylureido)cyclohexyloxy)benzoic acid inhibits the reaction [stannous mesoporphyrin promotes the reaction [Streptozocin results in increased DNA modification]], in Urine (PMID 23611540)
- 4-(4-(3-adamantan-1-ylureido)cyclohexyloxy)benzoic acid inhibits the reaction [stannous mesoporphyrin promotes the reaction [[Streptozocin results in increased DNA modification] which results in increased abundance of 8-Hydroxy-2'-Deoxyguanosine]], in Urine (PMID 23611540)
- Ellagic Acid inhibits the reaction [[Streptozocin results in increased DNA modification] which results in increased abundance of 8-Hydroxy-2'-Deoxyguanosine], in Kidney (PMID 34661493)
- Ellagic Acid promotes the reaction [sinapinic acid inhibits the reaction [[Streptozocin results in increased DNA modification] which results in increased abundance of 8-Hydroxy-2'-Deoxyguanosine]], in Kidney (PMID 34661493)
- sinapinic acid inhibits the reaction [[Streptozocin results in increased DNA modification] which results in increased abundance of 8-Hydroxy-2'-Deoxyguanosine], in Kidney (PMID 34661493)
- sinapinic acid promotes the reaction [Ellagic Acid inhibits the reaction [[Streptozocin results in increased DNA modification] which results in increased abundance of 8-Hydroxy-2'-Deoxyguanosine]], in Kidney (PMID 34661493)
- stannous mesoporphyrin promotes the reaction [Streptozocin results in increased DNA modification], in Urine (PMID 23611540)
- stannous mesoporphyrin promotes the reaction [[Streptozocin results in increased DNA modification] which results in increased abundance of 8-Hydroxy-2'-Deoxyguanosine], in Urine (PMID 23611540)
- Streptozocin affects DNA modification, in Testis (PMID 32233808)
- [Streptozocin affects DNA modification] which results in increased abundance of 8-Hydroxy-2'-Deoxyguanosine, in Testis (PMID 32233808)
- Streptozocin results in increased DNA modification, in Urine (PMID 23611540)
- Streptozocin results in increased DNA modification, in Kidney (PMID 34661493)
- [Streptozocin results in increased DNA modification] which results in increased abundance of 8-Hydroxy-2'-Deoxyguanosine, in Urine (PMID 23611540)
- [Streptozocin results in increased DNA modification] which results in increased abundance of 8-Hydroxy-2'-Deoxyguanosine, in Kidney (PMID 34661493)
- [Zinc co-treated with Selenium] inhibits the reaction [[Streptozocin affects DNA modification] which results in increased abundance of 8-Hydroxy-2'-Deoxyguanosine], in Testis (PMID 32233808)
- Canagliflozin inhibits the reaction [[Streptozocin co-treated with Dietary Fats] results in decreased dopamine biosynthetic process], in Brain (PMID 27566243)
- Metformin inhibits the reaction [[Streptozocin co-treated with Dietary Fats] results in decreased dopamine biosynthetic process], in Brain (PMID 27566243)
- [Streptozocin co-treated with Dietary Fats] results in decreased dopamine biosynthetic process, in Brain (PMID 27566243)
- geraniol inhibits the reaction [Streptozocin results in increased dopamine metabolic process], in Sciatic Nerve (PMID 24752916)
- geraniol inhibits the reaction [Streptozocin results in increased dopamine metabolic process], in Corpus Striatum (PMID 24752916)
- geraniol inhibits the reaction [[Streptozocin results in increased dopamine metabolic process] which results in decreased abundance of Dopamine], in Sciatic Nerve (PMID 24752916)
- geraniol inhibits the reaction [[Streptozocin results in increased dopamine metabolic process] which results in decreased abundance of Dopamine], in Corpus Striatum (PMID 24752916)
- Linseed Oil inhibits the reaction [[Streptozocin affects dopamine metabolic process] which results in increased abundance of Dopamine], in Brain (PMID 25669659)
- Streptozocin affects dopamine metabolic process, in Brain (PMID 25669659)
- [Streptozocin affects dopamine metabolic process] which results in increased abundance of Dopamine, in Brain (PMID 25669659)
- Streptozocin results in increased dopamine metabolic process, in Sciatic Nerve (PMID 24752916)
- Streptozocin results in increased dopamine metabolic process, in Corpus Striatum (PMID 24752916)
- [Streptozocin results in increased dopamine metabolic process] which results in decreased abundance of Dopamine, in Sciatic Nerve (PMID 24752916)
- [Streptozocin results in increased dopamine metabolic process] which results in decreased abundance of Dopamine, in Corpus Striatum (PMID 24752916)
- bisacurone inhibits the reaction [[Dietary Sugars co-treated with Dietary Fats co-treated with Streptozocin] affects drinking behavior] (PMID 36510688)
- [Dietary Fats co-treated with Streptozocin] results in increased drinking behavior (PMID 34470562)
- [Dietary Sugars co-treated with Dietary Fats co-treated with Streptozocin] affects drinking behavior (PMID 36510688)
- Diosgenin inhibits the reaction [Streptozocin affects drinking behavior] (PMID 35305976)
- Dronabinol inhibits the reaction [Streptozocin affects drinking behavior] (PMID 29181404)
- geraniol inhibits the reaction [Streptozocin results in increased drinking behavior] (PMID 28330423)
- Gliclazide inhibits the reaction [Streptozocin results in increased drinking behavior] (PMID 28330423)
- Glyburide inhibits the reaction [[Dietary Sugars co-treated with Dietary Fats co-treated with Streptozocin] affects drinking behavior] (PMID 36510688)
- nuciferine inhibits the reaction [Streptozocin affects drinking behavior] (PMID 33817209)
- Streptozocin affects drinking behavior (PMID 29181404, 33817209, 35305976)
- Streptozocin results in increased drinking behavior (PMID 28330423, 32233808)
- 4-hydroxyisoleucine inhibits the reaction [Streptozocin affects eating behavior] (PMID 35072544)
- baicalin inhibits the reaction [Streptozocin affects eating behavior] (PMID 34414639)
- Diosgenin inhibits the reaction [Streptozocin affects eating behavior] (PMID 35305976)
- geraniol inhibits the reaction [Streptozocin results in increased eating behavior] (PMID 28330423)
- Gliclazide inhibits the reaction [Streptozocin results in increased eating behavior] (PMID 28330423)
- Metformin inhibits the reaction [Streptozocin affects eating behavior] (PMID 35072544)
- Streptozocin affects eating behavior (PMID 34414639, 35072544, 35305976)
- Streptozocin results in increased eating behavior (PMID 28330423)
- 4-phenylbutyric acid inhibits the reaction [Streptozocin results in increased endopeptidase activity], in Muscle, Skeletal (PMID 30980806)
- Streptozocin results in increased endopeptidase activity, in Muscle, Skeletal (PMID 30980806)
- Flavonoids inhibits the reaction [Streptozocin affects epididymis development], in Epididymis (PMID 31696645)
- Streptozocin affects epididymis development, in Epididymis (PMID 31696645)
- Acetates inhibits the reaction [[[Streptozocin co-treated with Fructose] affects estrogen metabolic process] which results in decreased abundance of Estradiol], in Plasma (PMID 34656705)
- [Streptozocin co-treated with Fructose] affects estrogen metabolic process, in Plasma (PMID 34656705)
- [[Streptozocin co-treated with Fructose] affects estrogen metabolic process] which results in decreased abundance of Estradiol, in Plasma (PMID 34656705)
- 6-methoxyflavone inhibits the reaction [[Streptozocin results in decreased locomotion involved in locomotory behavior] which results in decreased exploration behavior] (PMID 38865809)
- [Streptozocin results in decreased locomotion involved in locomotory behavior] which results in decreased exploration behavior (PMID 38865809)
- 7,3'-dihydroxy-4'-methoxyisoflavone inhibits the reaction [[[Dietary Fats co-treated with Streptozocin] affects glomerular basement membrane development] which results in increased extracellular matrix assembly], in Kidney (PMID 31726037)
- [[Dietary Fats co-treated with Streptozocin] affects glomerular basement membrane development] which results in increased extracellular matrix assembly, in Kidney (PMID 31726037)
- Resveratrol inhibits the reaction [Streptozocin affects fatty acid beta-oxidation] (PMID 25050809)
- Streptozocin affects fatty acid beta-oxidation (PMID 25050809)
- behenic acid inhibits the reaction [[Streptozocin affects fatty acid biosynthetic process] which results in increased abundance of behenic acid], in Intestines (PMID 31009641)
- [Dietary Fats co-treated with Streptozocin co-treated with Plant Extracts] affects fatty acid biosynthetic process, in Liver (PMID 21439094)
- Glyburide inhibits the reaction [Streptozocin results in increased fatty acid biosynthetic process], in Plasma (PMID 30817903)
- isoquercitrin inhibits the reaction [Streptozocin results in increased fatty acid biosynthetic process], in Plasma (PMID 30817903)
- Streptozocin affects fatty acid biosynthetic process, in Intestines (PMID 31009641)
- [Streptozocin affects fatty acid biosynthetic process] which results in increased abundance of behenic acid, in Intestines (PMID 31009641)
- [Streptozocin affects fatty acid biosynthetic process] which results in increased abundance of Palmitic Acid, in Intestines (PMID 31009641)
- [Streptozocin affects fatty acid biosynthetic process] which results in increased abundance of stearic acid, in Intestines (PMID 31009641)
- Streptozocin results in increased fatty acid biosynthetic process, in Plasma (PMID 30817903)
- Zinc inhibits the reaction [[Streptozocin affects fatty acid biosynthetic process] which results in increased abundance of Palmitic Acid], in Intestines (PMID 31009641)
- Zinc inhibits the reaction [[Streptozocin affects fatty acid biosynthetic process] which results in increased abundance of stearic acid], in Intestines (PMID 31009641)
- Resveratrol inhibits the reaction [Streptozocin affects fatty acid homeostasis], in Serum (PMID 25050809)
- Streptozocin affects fatty acid homeostasis, in Serum (PMID 25050809)
- Diosgenin inhibits the reaction [[Streptozocin affects fatty acid metabolic process] which results in increased abundance of Fatty Acids, Nonesterified], in Plasma (PMID 35305976)
- Diosgenin inhibits the reaction [[Streptozocin affects fatty acid metabolic process] which results in increased abundance of Fatty Acids, Nonesterified], in Aorta (PMID 35305976)
- diphenyldiselenide inhibits the reaction [[Streptozocin affects fatty acid metabolic process] which results in increased abundance of Fatty Acids, Nonesterified], in Serum (PMID 33639173)
- nuciferine inhibits the reaction [[Streptozocin affects fatty acid metabolic process] which results in increased abundance of Fatty Acids, Nonesterified], in Plasma (PMID 33817209)
- nuciferine inhibits the reaction [[Streptozocin affects fatty acid metabolic process] which results in increased abundance of Fatty Acids, Nonesterified], in Liver (PMID 33817209)
- Streptozocin affects fatty acid metabolic process, in Serum (PMID 33639173)
- Streptozocin affects fatty acid metabolic process, in Liver (PMID 33817209)
- Streptozocin affects fatty acid metabolic process, in Plasma (PMID 33817209, 35305976)
- Streptozocin affects fatty acid metabolic process, in Aorta (PMID 35305976)
- [Streptozocin affects fatty acid metabolic process] which results in increased abundance of Fatty Acids, Nonesterified, in Serum (PMID 33639173)
- [Streptozocin affects fatty acid metabolic process] which results in increased abundance of Fatty Acids, Nonesterified, in Plasma (PMID 33817209, 35305976)
- [Streptozocin affects fatty acid metabolic process] which results in increased abundance of Fatty Acids, Nonesterified, in Aorta (PMID 35305976)
- [Streptozocin affects fatty acid metabolic process] which results in increased abundance of Fatty Acids, Nonesterified, in Liver (PMID 33817209)
- nuciferine inhibits the reaction [Streptozocin affects feeding behavior] (PMID 33817209)
- Streptozocin affects feeding behavior (PMID 33817209)
- chebulagic acid inhibits the reaction [[Streptozocin co-treated with Dietary Fats] results in increased fructose 1,6-bisphosphate 1-phosphatase activity], in Liver (PMID 34470562)
- [Dietary Fats co-treated with Streptozocin] results in increased fructose 1,6-bisphosphate 1-phosphatase activity, in Liver (PMID 36169646)
- nerolidol inhibits the reaction [[Dietary Fats co-treated with Streptozocin] results in increased fructose 1,6-bisphosphate 1-phosphatase activity], in Liver (PMID 36169646)
- [Streptozocin co-treated with Dietary Fats] results in increased fructose 1,6-bisphosphate 1-phosphatase activity, in Liver (PMID 34470562)
- Streptozocin results in increased fructose 1,6-bisphosphate 1-phosphatase activity, in Kidney (PMID 25641191)
- Streptozocin results in increased fructose 1,6-bisphosphate 1-phosphatase activity, in Liver (PMID 25641191)
- Streptozocin results in increased fructose biosynthetic process, in Sciatic Nerve (PMID 15298348)
- [Streptozocin results in increased fructose biosynthetic process] which results in increased abundance of Fructose, in Sciatic Nerve (PMID 15298348)
- Streptozocin affects fucose metabolic process, in Liver (PMID 32864810)
- [Streptozocin affects fucose metabolic process] which results in increased abundance of Fucose, in Liver (PMID 32864810)
- [Zinc Sulfate results in increased abundance of Zinc] inhibits the reaction [[Streptozocin affects fucose metabolic process] which results in increased abundance of Fucose], in Liver (PMID 32864810)
- [Dietary Fats co-treated with Streptozocin] affects glomerular basement membrane development, in Kidney (PMID 31726037)
- Inositol inhibits the reaction [[Streptozocin affects glomerular filtration] which results in decreased abundance of Creatinine], in Urine (PMID 35243728)
- Inositol inhibits the reaction [[Streptozocin affects glomerular filtration] which results in decreased abundance of Urea], in Urine (PMID 35243728)
- Inositol inhibits the reaction [[Streptozocin affects glomerular filtration] which results in increased abundance of Creatinine], in Serum (PMID 35243728)
- Inositol inhibits the reaction [Streptozocin results in increased glomerular filtration], in Kidney (PMID 7589874)
- Streptozocin affects glomerular filtration, in Serum (PMID 35243728)
- Streptozocin affects glomerular filtration, in Urine (PMID 35243728)
- [Streptozocin affects glomerular filtration] which results in decreased abundance of Creatinine, in Urine (PMID 35243728)
- [Streptozocin affects glomerular filtration] which results in decreased abundance of Urea, in Urine (PMID 35243728)
- [Streptozocin affects glomerular filtration] which results in increased abundance of Creatinine, in Serum (PMID 35243728)
- Streptozocin results in increased glomerular filtration, in Kidney Glomerulus (PMID 2819817)
- Streptozocin results in increased glomerular filtration, in Kidney (PMID 7589874)
- Imatinib Mesylate inhibits the reaction [[Streptozocin affects glucagon secretion] which results in increased secretion of Glucagon], in Serum (PMID 32710900)
- Streptozocin affects glucagon secretion, in Serum (PMID 32710900)
- [Streptozocin affects glucagon secretion] which results in increased secretion of Glucagon, in Serum (PMID 32710900)
- Lithium Carbonate inhibits the reaction [Streptozocin results in decreased glucokinase activity], in Liver (PMID 10700396)
- Plant Extracts inhibits the reaction [Streptozocin results in decreased glucokinase activity], in Liver (PMID 27038876)
- sodium tungstate(VI) inhibits the reaction [Streptozocin results in decreased glucokinase activity], in Liver (PMID 11357483)
- Streptozocin results in decreased glucokinase activity, in Liver (PMID 10700396, 11357483, 27038876)
- allyl isothiocyanate inhibits the reaction [Streptozocin promotes the reaction [Dietary Fats results in increased gluconeogenesis]], in Serum (PMID 30927557)
- Glyburide inhibits the reaction [Streptozocin results in increased gluconeogenesis], in Blood (PMID 28757134)
- [Phytic Acid co-treated with Inositol] inhibits the reaction [Streptozocin results in increased gluconeogenesis], in Blood (PMID 28757134)
- Resveratrol inhibits the reaction [Streptozocin results in increased gluconeogenesis], in Liver (PMID 26071184)
- Streptozocin promotes the reaction [Dietary Fats results in increased gluconeogenesis], in Serum (PMID 30927557)
- Streptozocin results in increased gluconeogenesis, in Liver (PMID 26071184)
- Streptozocin results in increased gluconeogenesis, in Blood (PMID 28757134)
- Streptozocin results in increased gluconeogenesis, in Sciatic Nerve (PMID 15298348)
- [Streptozocin results in increased gluconeogenesis] which results in increased abundance of Glucose, in Sciatic Nerve (PMID 15298348)
- chebulagic acid inhibits the reaction [[Streptozocin co-treated with Dietary Fats] results in increased glucose-6-phosphatase activity], in Liver (PMID 34470562)
- [Dietary Fats co-treated with Streptozocin] results in increased glucose-6-phosphatase activity, in Liver (PMID 36169646)
- [[Fructose co-treated with Streptozocin] results in increased regulation of glucose-6-phosphatase activity] which results in increased glucose-6-phosphatase activity, in Testis (PMID 33823243)
- geraniol inhibits the reaction [[Streptozocin results in increased positive regulation of phosphatase activity] which results in increased glucose-6-phosphatase activity], in Kidney (PMID 28330423)
- geraniol inhibits the reaction [[Streptozocin results in increased positive regulation of phosphatase activity] which results in increased glucose-6-phosphatase activity], in Liver (PMID 28330423)
- Gliclazide inhibits the reaction [[Streptozocin results in increased positive regulation of phosphatase activity] which results in increased glucose-6-phosphatase activity], in Kidney (PMID 28330423)
- Gliclazide inhibits the reaction [[Streptozocin results in increased positive regulation of phosphatase activity] which results in increased glucose-6-phosphatase activity], in Liver (PMID 28330423)
- Metformin inhibits the reaction [[[Fructose co-treated with Streptozocin] results in increased regulation of glucose-6-phosphatase activity] which results in increased glucose-6-phosphatase activity], in Testis (PMID 33823243)
- nerolidol inhibits the reaction [[Dietary Fats co-treated with Streptozocin] results in increased glucose-6-phosphatase activity], in Liver (PMID 36169646)
- Plant Extracts inhibits the reaction [Streptozocin results in increased glucose-6-phosphatase activity], in Liver (PMID 27038876)
- [Streptozocin co-treated with Dietary Fats] results in increased glucose-6-phosphatase activity, in Liver (PMID 34470562)
- Streptozocin results in increased glucose-6-phosphatase activity, in Liver (PMID 27038876)
- [Streptozocin results in increased positive regulation of phosphatase activity] which results in increased glucose-6-phosphatase activity, in Kidney (PMID 28330423)
- [Streptozocin results in increased positive regulation of phosphatase activity] which results in increased glucose-6-phosphatase activity, in Liver (PMID 28330423)
- vanillin inhibits the reaction [[[Fructose co-treated with Streptozocin] results in increased regulation of glucose-6-phosphatase activity] which results in increased glucose-6-phosphatase activity], in Testis (PMID 33823243)
- chebulagic acid inhibits the reaction [[Streptozocin co-treated with Dietary Fats] results in decreased glucose-6-phosphate dehydrogenase activity], in Liver (PMID 34470562)
- Plant Extracts inhibits the reaction [Streptozocin results in decreased glucose-6-phosphate dehydrogenase activity], in Liver (PMID 27038876)
- [Streptozocin co-treated with Dietary Fats] results in decreased glucose-6-phosphate dehydrogenase activity, in Liver (PMID 34470562)
- Streptozocin results in decreased glucose-6-phosphate dehydrogenase activity, in Liver (PMID 27038876)
- Atorvastatin inhibits the reaction [Streptozocin results in decreased glucose homeostasis], in Serum (PMID 30657622)
- Atorvastatin inhibits the reaction [[Streptozocin results in decreased glucose homeostasis] which results in increased abundance of Blood Glucose], in Serum (PMID 30657622)
- Carbamazepine inhibits the reaction [[Dietary Fats co-treated with Streptozocin] results in decreased glucose homeostasis], in Blood (PMID 35786680)
- Carbamazepine inhibits the reaction [[[Dietary Fats co-treated with Streptozocin] results in decreased glucose homeostasis] which results in increased abundance of Blood Glucose], in Blood (PMID 35786680)
- corilagin inhibits the reaction [Streptozocin results in decreased glucose homeostasis], in Serum (PMID 30582900)
- corilagin inhibits the reaction [[Streptozocin results in decreased glucose homeostasis] which results in increased abundance of Blood Glucose], in Serum (PMID 30582900)
- dapagliflozin inhibits the reaction [[Streptozocin co-treated with Fructose] results in decreased glucose homeostasis], in Blood (PMID 30551545)
- dapagliflozin inhibits the reaction [[[Streptozocin co-treated with Fructose] results in decreased glucose homeostasis] which results in increased abundance of Blood Glucose], in Blood (PMID 30551545)
- dapagliflozin promotes the reaction [Metformin inhibits the reaction [[Streptozocin co-treated with Fructose] results in decreased glucose homeostasis]], in Blood (PMID 30551545)
- dapagliflozin promotes the reaction [Metformin inhibits the reaction [[[Streptozocin co-treated with Fructose] results in decreased glucose homeostasis] which results in increased abundance of Blood Glucose]], in Blood (PMID 30551545)
- [Dietary Fats co-treated with Streptozocin] results in decreased glucose homeostasis, in Blood (PMID 35786680)
- [[Dietary Fats co-treated with Streptozocin] results in decreased glucose homeostasis] which results in increased abundance of Blood Glucose, in Blood (PMID 35786680)
- Dietary Fats promotes the reaction [Streptozocin results in decreased glucose homeostasis], in Blood (PMID 35786680)
- Dietary Fats promotes the reaction [[Streptozocin results in decreased glucose homeostasis] which results in increased abundance of Blood Glucose], in Blood (PMID 35786680)
- Enalapril promotes the reaction [Streptozocin results in decreased glucose homeostasis], in Blood (PMID 21416479)
- Enalapril promotes the reaction [[Streptozocin results in decreased glucose homeostasis] which results in increased abundance of Blood Glucose], in Blood (PMID 21416479)
- esculetin inhibits the reaction [[Streptozocin co-treated with Dietary Fats] results in decreased glucose homeostasis], in Plasma (PMID 28946194)
- esculetin inhibits the reaction [[[Streptozocin co-treated with Dietary Fats] results in decreased glucose homeostasis] which results in increased abundance of Blood Glucose], in Plasma (PMID 28946194)
- Glyburide inhibits the reaction [Streptozocin results in decreased glucose homeostasis], in Serum (PMID 30582900)
- Glyburide inhibits the reaction [[Streptozocin results in decreased glucose homeostasis] which results in increased abundance of Blood Glucose], in Serum (PMID 30582900)
- Metformin inhibits the reaction [[Streptozocin co-treated with Fructose] results in decreased glucose homeostasis], in Blood (PMID 30551545)
- Metformin inhibits the reaction [[[Streptozocin co-treated with Fructose] results in decreased glucose homeostasis] which results in increased abundance of Blood Glucose], in Blood (PMID 30551545)
- [Propolis co-treated with Chlorpyrifos] inhibits the reaction [Streptozocin results in decreased glucose homeostasis], in Heart (PMID 31400774)
- [Propolis co-treated with Chlorpyrifos] inhibits the reaction [[Streptozocin results in decreased glucose homeostasis] which results in increased abundance of Blood Glucose], in Heart (PMID 31400774)
- [Propolis co-treated with Streptozocin co-treated with Chlorpyrifos] results in decreased glucose homeostasis, in Plasma (PMID 31400774)
- [[Propolis co-treated with Streptozocin co-treated with Chlorpyrifos] results in decreased glucose homeostasis] which results in increased abundance of Blood Glucose, in Plasma (PMID 31400774)
- [Propolis co-treated with Streptozocin] results in decreased glucose homeostasis, in Plasma (PMID 31400774)
- [[Propolis co-treated with Streptozocin] results in decreased glucose homeostasis] which results in increased abundance of Blood Glucose, in Plasma (PMID 31400774)
